Automatic matches of the figure's words to Homo sapiens gene names (unchecked): PAEP, PREP, PTPN22, CILK1, RASA1, RGS6

Caption: Pathways of four central precursors of the TCA cycle intermediates synthesized: group (I) includes pathways of glyoxylate formation (some of the reactions of the glyoxylate cycle (reactions 1–3, 14, 10–13; here and below the color of the text corresponds to the color of reactions on figure); pathways involving Rubisco oxygenase activity (reactions 15, 16, and 17 or 18–19 or 20) and the glyoxylate formation pathway from glycine formed at one stage of the reductive glycine pathway (reactions 75,79–82,85); group (II) includes pathways of propionyl-CoA and glyoxylate simultaneous formation (Part of methylaspartate cycle reactions (reactions 57–59, 56, 67–68), some citramalate cycle reactions (reactions52, 53b, 54b, 55, 56, 67–68) and the ethylmalonyl-CoA pathway (reactions 60, 61a-62a or 61b-62b, 63–68); group (III) includes pathways of propionyl-CoA synthesis (some of the reactions of 3-hydroxypropionate and of 3-hydroxypropionate/4-hydroxybutyrate cycles (reactions 69, 70 or 70a–70b, 71–74); group (IV) includes with PA/PEP formation pathways. This group consists of subgroups A, B, and C. Subgroup A combines two pathways of PA formation from exogenous acetate and CO2: the first pathway involves PA formation through pyruvate oxidoreductase (reactions 77); the second pathway involves PA formation involving reversible formate dehydrogenase and reversible formate-C-acetyltransferase (reactions 75, 76); Subgroup B includes the pathway of PA/PEP formation from stored carbohydrates (glycogen): the Entner–Doudoroff pathway (reactions 45–48) and the Embden–Meyerhof–Parnas pathway (reactions 40, 39, 27/78, 26, 25, 24, 23, 51, 50, 49); reactions of glycogen decomposition to β-d-fructose-6-phosphate (reactions 37–38, 39 (or 40a, 41–43, or 43–44)) and to β-d-Glucose-6-phosphate (reactions 37, 38, 40a, 41–42 (or 43)). Subgroup C includes the PA/PEP formation pathway from CO2: the PA/PEP formation pathway (through serine) from glycine synthesized in the reductive glycine pathway (reaction 75,79–84); and PEP/PA formation from the CBB cycle intermediates (reactions 21–32, 51, 50, 49). The scheme is based on the KEGG Pathway database and pertinent literature analyzed. The functional numbers of enzymes and the description of each function according to KEGG Orthology are presented in the tables under the same number as the catalyzed reaction illustrated in this figure.
Paper: TCA Cycle Replenishing Pathways in Photosynthetic Purple Non-Sulfur Bacteria Growing with Acetate. Ekaterina Petushkova, et al. Life (Basel). 2021 Jul;11(7):711. PMC8307300, F8
Pathway figure: TCA Cycle Replenishing Pathways in Photosynthetic Purple Non-Sulfur Bacteria Growing with Acetate
